# Dehydrodolichyl diphosphate synthase complex variant SRT1
Organism: Saccharomyces cerevisiae S288C
Complex Portal accession: CPX-166

One of two complexes involved in dolichol synthesis. An essential part of the dolichol monophosphate biosynthetic machinery; creates dehydrodolichyl diphosphate (Dedol-PP), a precursor of dolichol, by adding multiple isopentenyl pyrophosphates (IPP) to farnesyl pyrophosphate (FPP). Predominate product is 17-19 IPP units.

Gene Ontology: dolichyl monophosphate biosynthetic process (GO:0043048); dehydrodolichyl diphosphate synthase complex (GO:1904423); dehydrodolichyl diphosphate synthase activity (GO:0045547)

Components:
1. SRT1 (Dehydrodolichyl diphosphate synthase complex subunit SRT1, UniProt Q03175)
2. NUS1 (Dehydrodolichyl diphosphate synthase complex subunit NUS1, UniProt Q12063)

Evidence: biological system reconstruction evidence based on inference from background scientific knowledge used in manual assertion (ECO:0005547)
References: PMID 25066056